ST3GAL1: innate immunity interactions
Curated in InnateDB. Organism: Homo sapiens.

- STAT5A physically associates with ST3GAL1 gene (physical association; ST3GAL1 DNA). chromatin immunoprecipitation array, CD4-positive, alpha-beta T cell, peripheral blood, PMID 24497979